MNXR175264: N-ribosyladenine ribohydrolase

Reaction: adenosine + H2O = adenine + aldehydo-D-ribose
Mass and charge balanced.
EC numbers: 3.2.2.7 (adenosine nucleosidase)

The same reaction in each source database:
- ModelSEED rxn19072 (N-ribosyladenine ribohydrolase; ADENOSINE-NUCLEOSIDASE-RXN.c; ANase; Adenosinase; adenosine hydrolase; adenosine nucleosidase; adenosine ribohydrolase): H2O + Adenosine = Adenine + RIBOSE
- ModelSEED rxn27679 (N-ribosyladenine ribohydrolase; ADENOSINE-NUCLEOSIDASE-RXN.e; ANase; Adenosinase; adenosine hydrolase; adenosine nucleosidase; adenosine ribohydrolase): H2O + Adenosine = Adenine + RIBOSE
- ModelSEED rxn27681 (N-ribosyladenine ribohydrolase; ADENOSINE-NUCLEOSIDASE-RXN.w; ANase; Adenosinase; adenosine hydrolase; adenosine nucleosidase; adenosine ribohydrolase): H2O + Adenosine = Adenine + RIBOSE
